Regulated entity: NOS3
Type: protein
Organism: Homo sapiens
Identifier: P29474
Protein name: Nitric oxide synthase 3

Curated causal relations that act on it:
CALM1 (Calmodulin-1) up-regulates the activity of NOS3 by binding.
  Evidence (PMID 24379783; Homo sapiens): Electrons flow from the C-terminal reductase domain of one NOS monomer to the N-terminal oxygenase domain of the other NOS monomer (Siddhanta et al., 1998). The primary mode of enzyme activation is the binding of calcium-bound calmodulin to the N-terminal CaM-binding domain. This facilitates a structure change and the flow of electrons from NADPH through the flavins to the oxygenase domain of the other eNOS monomer

CALM2 (Calmodulin-2) up-regulates the activity of NOS3 by binding.
  Evidence (PMID 24379783; Homo sapiens, vascular endothelium): Electrons flow from the C-terminal reductase domain of one NOS monomer to the N-terminal oxygenase domain of the other NOS monomer (Siddhanta et al., 1998). The primary mode of enzyme activation is the binding of calcium-bound calmodulin to the N-terminal CaM-binding domain. This facilitates a structure change and the flow of electrons from NADPH through the flavins to the oxygenase domain of the other eNOS monomer

CALM3 (Calmodulin-3) up-regulates the activity of NOS3 by binding.
  Evidence (PMID 24379783; Homo sapiens, vascular endothelium): Electrons flow from the C-terminal reductase domain of one NOS monomer to the N-terminal oxygenase domain of the other NOS monomer (Siddhanta et al., 1998). The primary mode of enzyme activation is the binding of calcium-bound calmodulin to the N-terminal CaM-binding domain. This facilitates a structure change and the flow of electrons from NADPH through the flavins to the oxygenase domain of the other eNOS monomer

HSP90AA1 (Heat shock protein HSP 90-alpha) up-regulates NOS3 by binding.
  Evidence (PMID 9580552; Homo sapiens): The binding of hsp90 to enos enhances the activation of enos.

HSP90AB1 (Heat shock protein HSP 90-beta) up-regulates the activity of NOS3 by binding.
  Evidence (PMID 9580552; Homo sapiens): Here we show that Hsp90 associates with endothelial nitric oxide synthase (eNOS) and is rapidly recruited to the eNOS complex by agonists that stimulate production of nitric oxide, namely vascular endothelial growth factor, histamine and fluid shear stress. Moreover, the binding of Hsp90 to eNOS enhances the activation of eNOS.

PP1 (protein family: PPP1CC, PPP1CA, PPP1CB) up-regulates the activity of NOS3 by dephosphorylation at Thr495 (TGITRKKtFKEVANA).
  Evidence (PMID 19036824; Homo sapiens, endothelial cell): The increase in eNOS activity coincided with specific dephosphorylation of eNOS-Thr495, known to enhance eNOS activity. Inhibition of protein phosphatase 1 (PP1) by calyculin A, tautomycetin, or siRNA against PP1 reversed NF-induced eNOS-Thr495 dephosphorylation

PPP1CA (Serine/threonine-protein phosphatase PP1-alpha catalytic subunit) up-regulates the activity of NOS3 by dephosphorylation at Thr495 (TGITRKKtFKEVANA).
  Evidence (PMID 19036824; Homo sapiens, endothelial cell): The increase in eNOS activity coincided with specific dephosphorylation of eNOS-Thr495, known to enhance eNOS activity. Inhibition of protein phosphatase 1 (PP1) by calyculin A, tautomycetin, or siRNA against PP1 reversed NF-induced eNOS-Thr495 dephosphorylation

PPP1CB (Serine/threonine-protein phosphatase PP1-beta catalytic subunit) up-regulates the activity of NOS3 by dephosphorylation at Thr495 (TGITRKKtFKEVANA).
  Evidence (PMID 19036824; Homo sapiens, endothelial cell): The increase in eNOS activity coincided with specific dephosphorylation of eNOS-Thr495, known to enhance eNOS activity. Inhibition of protein phosphatase 1 (PP1) by calyculin A, tautomycetin, or siRNA against PP1 reversed NF-induced eNOS-Thr495 dephosphorylation

PPP1CC (Serine/threonine-protein phosphatase PP1-gamma catalytic subunit) up-regulates the activity of NOS3 by dephosphorylation at Thr495 (TGITRKKtFKEVANA).
  Evidence (PMID 19036824; Homo sapiens, endothelial cell): The increase in eNOS activity coincided with specific dephosphorylation of eNOS-Thr495, known to enhance eNOS activity. Inhibition of protein phosphatase 1 (PP1) by calyculin A, tautomycetin, or siRNA against PP1 reversed NF-induced eNOS-Thr495 dephosphorylation

ABL1 (Tyrosine-protein kinase ABL1) up-regulates the activity of NOS3 by phosphorylation at Tyr81 (WEVGSITyDTLSAQA).
  Evidence (PMID 32653904; Homo sapiens): Two kinases, i.e. abelson-tyrosine protein kinase (ABL)1 and Src were identified as eNOS Tyr81 kinases as their inhibition and down-regulation significantly reduced the basal and Yoda1-induced tyrosine phosphorylation and activity of eNOS.

AKT (protein family: AKT1, AKT2, AKT3) up-regulates NOS3 by phosphorylation at Ser1177 (TSRIRTQsFSLQERQ).
  Evidence (PMID 11729179; Homo sapiens): Recently many investigators have shown that protein phosphorylation of enos by several serine/threonine kinases is a critical control step for no production by endothelial cells. Phosphorylation by amp kinase, akt (or protein kinase b), or protein kinase a on serine 1179 (bovine) or serine 1177 (human) of enos leads to enhanced activity of the enzyme and, thus, augmented production of no.

AKT (protein family: AKT1, AKT2, AKT3) up-regulates the activity of NOS3 by phosphorylation at Ser615 (SYKIRFNsISCSDPL).
  Evidence (PMID 24379783; Homo sapiens, vascular endothelium): The phosphorylation of both S617 and S635 have also been shown to promote increased eNOS-derived NO release (Michell et al., 2002). The phosphorylaiton of S617 can be induced by PKA or Akt activity, and may serve to sensitize eNOS to calmodulin binding and modulate the phosphorylation of other eNOS sites

AKT1 (RAC-alpha serine/threonine-protein kinase) up-regulates NOS3 by phosphorylation at Ser1177 (TSRIRTQsFSLQERQ).
  Evidence (PMID 11729179; Homo sapiens): Recently many investigators have shown that protein phosphorylation of enos by several serine/threonine kinases is a critical control step for no production by endothelial cells. Phosphorylation by amp kinase, akt (or protein kinase b), or protein kinase a on serine 1179 (bovine) or serine 1177 (human) of enos leads to enhanced activity of the enzyme and, thus, augmented production of no.

AKT1 (RAC-alpha serine/threonine-protein kinase) up-regulates the activity of NOS3 by phosphorylation at Ser615 (SYKIRFNsISCSDPL).
  Evidence (PMID 24379783; Homo sapiens, vascular endothelium): The phosphorylation of both S617 and S635 have also been shown to promote increased eNOS-derived NO release (Michell et al., 2002). The phosphorylaiton of S617 can be induced by PKA or Akt activity, and may serve to sensitize eNOS to calmodulin binding and modulate the phosphorylation of other eNOS sites

AKT2 (RAC-beta serine/threonine-protein kinase) up-regulates the activity of NOS3 by phosphorylation at Ser615 (SYKIRFNsISCSDPL).
  Evidence (PMID 24379783; Homo sapiens, vascular endothelium): The phosphorylation of both S617 and S635 have also been shown to promote increased eNOS-derived NO release (Michell et al., 2002). The phosphorylaiton of S617 can be induced by PKA or Akt activity, and may serve to sensitize eNOS to calmodulin binding and modulate the phosphorylation of other eNOS sites

AKT3 (RAC-gamma serine/threonine-protein kinase) up-regulates the activity of NOS3 by phosphorylation at Ser615 (SYKIRFNsISCSDPL).
  Evidence (PMID 24379783; Homo sapiens, vascular endothelium): The phosphorylation of both S617 and S635 have also been shown to promote increased eNOS-derived NO release (Michell et al., 2002). The phosphorylaiton of S617 can be induced by PKA or Akt activity, and may serve to sensitize eNOS to calmodulin binding and modulate the phosphorylation of other eNOS sites

AMPK (complex: PRKAB2, PRKAG1, PRKAA2, PRKAA1, PRKAG3, PRKAG2, PRKAB1) up-regulates NOS3 by phosphorylation at Ser1177 (TSRIRTQsFSLQERQ).
  Evidence (PMID 11729179; Homo sapiens): Recently many investigators have shown that protein phosphorylation of enos by several serine/threonine kinases is a critical control step for no production by endothelial cells. Phosphorylation by amp kinase, akt (or protein kinase b), or protein kinase a on serine 1179 (bovine) or serine 1177 (human) of enos leads to enhanced activity of the enzyme and, thus, augmented production of no.
  Evidence (PMID 18303014; Homo sapiens, HeLa cell): The central finding of this report is that rosiglitazone rapidly stimulates no production and enos ser-1177 phosphorylation in an ampk-dependent manner

EPHB4 (Ephrin type-B receptor 4) up-regulates the activity of NOS3 by phosphorylation.
  Evidence (PMID 26817610; Homo sapiens): These results suggest that activation of Eph-B4 with Ephrin-B2/Fc stimulates eNOS phosphorylation in vitro (XREF_FIG), eg, eNOS may be a downstream mediator of Eph-B4 signaling in endothelial cells.

PRKAA1 (5'-AMP-activated protein kinase catalytic subunit alpha-1) up-regulates the activity of NOS3 by phosphorylation at Thr495 (TGITRKKtFKEVANA).
  Evidence (PMID 24379783; Homo sapiens): The phosphorylation of both S617 and S635 have also been shown to promote increased eNOS-derived NO release (Michell et al., 2002). The phosphorylaiton of S617 can be induced by PKA or Akt activity, and may serve to sensitize eNOS to calmodulin binding and modulate the phosphorylation of other eNOS sites

PRKAA1 (5'-AMP-activated protein kinase catalytic subunit alpha-1) up-regulates NOS3 by phosphorylation at Ser1177 (TSRIRTQsFSLQERQ); acting in AMPK.
  Evidence (PMID 18303014; Homo sapiens, HeLa cell): The central finding of this report is that rosiglitazone rapidly stimulates no production and enos ser-1177 phosphorylation in an ampk-dependent manner

PRKAB1 (5'-AMP-activated protein kinase subunit beta-1) up-regulates NOS3 by phosphorylation at Ser1177 (TSRIRTQsFSLQERQ); acting in AMPK.
  Evidence (PMID 11729179; Homo sapiens): Recently many investigators have shown that protein phosphorylation of enos by several serine/threonine kinases is a critical control step for no production by endothelial cells. Phosphorylation by amp kinase, akt (or protein kinase b), or protein kinase a on serine 1179 (bovine) or serine 1177 (human) of enos leads to enhanced activity of the enzyme and, thus, augmented production of no.

PRKACA (cAMP-dependent protein kinase catalytic subunit alpha) up-regulates the activity of NOS3 by phosphorylation at Ser615 (SYKIRFNsISCSDPL), Ser633 (WRRKRKEsSNTDSAG).
  Evidence (PMID 24379783; Homo sapiens, vascular endothelium): The phosphorylation of both S617 and S635 have also been shown to promote increased eNOS-derived NO release (Michell et al., 2002). The phosphorylaiton of S617 can be induced by PKA or Akt activity, and may serve to sensitize eNOS to calmodulin binding and modulate the phosphorylation of other eNOS sites

PRKACA (cAMP-dependent protein kinase catalytic subunit alpha) up-regulates NOS3 by phosphorylation at Ser1177 (TSRIRTQsFSLQERQ).
  Evidence (PMID 11729179; Homo sapiens): Recently many investigators have shown that protein phosphorylation of enos by several serine/threonine kinases is a critical control step for no production by endothelial cells. Phosphorylation by amp kinase, akt (or protein kinase b), or protein kinase aon serine 1179 (bovine) or serine 1177 (human) of enos leads to enhanced activity of the enzyme and, thus, augmented production of no.

PRKACG (cAMP-dependent protein kinase catalytic subunit gamma) up-regulates NOS3 by phosphorylation at Ser1177 (TSRIRTQsFSLQERQ).
  Evidence (PMID 11729179; Homo sapiens): Recently many investigators have shown that protein phosphorylation of enos by several serine/threonine kinases is a critical control step for no production by endothelial cells. Phosphorylation by amp kinase, akt (or protein kinase b), or protein kinase a on serine 1179 (bovine) or serine 1177 (human) of enos leads to enhanced activity of the enzyme and, thus, augmented production of no.

SRC (Proto-oncogene tyrosine-protein kinase Src) up-regulates the activity of NOS3 by phosphorylation at Tyr81 (WEVGSITyDTLSAQA).
  Evidence (PMID 32653904; Homo sapiens): Two kinases, i.e. abelson-tyrosine protein kinase (ABL)1 and Src were identified as eNOS Tyr81 kinases as their inhibition and down-regulation significantly reduced the basal and Yoda1-induced tyrosine phosphorylation and activity of eNOS.

CRP (C-reactive protein) destabilizes NOS3 (indirect).
  Evidence (PMID 17942113): C-reactive protein (CRP), a cardiovascular risk marker, induces endothelial dysfunction. CRP decreases endothelial nitric oxide synthase (eNOS) expression and bioactivity in human aortic endothelial cells (HAECs). CRP treatment significantly decreased levels of BH4 thereby promoting eNOS uncoupling. we found that CRP decreased the eNOS dimer/monomer ratio further supporting eNOS uncoupling.

PTPRB (Receptor-type tyrosine-protein phosphatase beta) down-regulates the activity of NOS3 by dephosphorylation at Tyr81 (WEVGSITyDTLSAQA).
  Evidence (PMID 32653904; Homo sapiens): VE-PTP interacts with eNOS and dephosphorylates Tyr81
  Evidence (PMID 32653904; Homo sapiens): VE-PTP inhibition enhances eNOS activity to improve endothelial function and decrease blood pressure indirectly, through the activation of Tie-2 and the CD31/VE, cadherin, and VEGFR2 complex, and directly by dephosphorylating eNOS Tyr81. VE-PTP, on the other hand, formed a complex with eNOS in endothelial cells and directly dephosphorylated eNOS Tyr81 in vitro.

AMPK (complex: PRKAB2, PRKAG1, PRKAA2, PRKAA1, PRKAG3, PRKAG2, PRKAB1) down-regulates the activity of NOS3 by phosphorylation at Thr495 (TGITRKKtFKEVANA).
  Evidence (PMID 24379783; Homo sapiens, vascular endothelium): The phosphorylation of both S617 and S635 have also been shown to promote increased eNOS-derived NO release (Michell et al., 2002). The phosphorylaiton of S617 can be induced by PKA or Akt activity, and may serve to sensitize eNOS to calmodulin binding and modulate the phosphorylation of other eNOS sites

CDK5 (Cyclin-dependent kinase 5) down-regulates NOS3 by phosphorylation at Ser114 (RKLQGRPsPGPPAPE).
  Evidence (PMID 20213743; Homo sapiens, neuron): Together, our data suggest that cdk5 can phosphorylate enos at the ser-113 site and down-regulate enos-derived no levels.

PKC (protein family: PRKCG, PRKCB, PRKCA, PRKCH, PRKCI, PRKCE, PRKCQ, PRKCZ, PRKCD) down-regulates the activity of NOS3 by phosphorylation.
  Evidence (PMID 24379783; Homo sapiens, vascular endothelium; inferred from 70% family members): The phosphorylation of both S617 and S635 have also been shown to promote increased eNOS-derived NO release (Michell et al., 2002). The phosphorylaiton of S617 can be induced by PKA or Akt activity, and may serve to sensitize eNOS to calmodulin binding and modulate the phosphorylation of other eNOS sites

PRKCA (Protein kinase C alpha type) down-regulates the activity of NOS3 by phosphorylation at Thr495 (TGITRKKtFKEVANA).
  Evidence (PMID 24379783; Homo sapiens, vascular endothelium): The phosphorylation of both S617 and S635 have also been shown to promote increased eNOS-derived NO release (Michell et al., 2002). The phosphorylaiton of S617 can be induced by PKA or Akt activity, and may serve to sensitize eNOS to calmodulin binding and modulate the phosphorylation of other eNOS sites

PRKCB (Protein kinase C beta type) down-regulates the activity of NOS3 by phosphorylation at Thr495 (TGITRKKtFKEVANA).
  Evidence (PMID 24379783; Homo sapiens, vascular endothelium): The phosphorylation of both S617 and S635 have also been shown to promote increased eNOS-derived NO release (Michell et al., 2002). The phosphorylaiton of S617 can be induced by PKA or Akt activity, and may serve to sensitize eNOS to calmodulin binding and modulate the phosphorylation of other eNOS sites

PRKCD (Protein kinase C delta type) down-regulates the activity of NOS3 by phosphorylation at Thr495 (TGITRKKtFKEVANA).
  Evidence (PMID 24379783; Homo sapiens, vascular endothelium): The phosphorylation of both S617 and S635 have also been shown to promote increased eNOS-derived NO release (Michell et al., 2002). The phosphorylaiton of S617 can be induced by PKA or Akt activity, and may serve to sensitize eNOS to calmodulin binding and modulate the phosphorylation of other eNOS sites

PRKCE (Protein kinase C epsilon type) down-regulates the activity of NOS3 by phosphorylation at Thr495 (TGITRKKtFKEVANA).
  Evidence (PMID 24379783; Homo sapiens): The phosphorylation of both S617 and S635 have also been shown to promote increased eNOS-derived NO release (Michell et al., 2002). The phosphorylaiton of S617 can be induced by PKA or Akt activity, and may serve to sensitize eNOS to calmodulin binding and modulate the phosphorylation of other eNOS sites

PRKCG (Protein kinase C gamma type) down-regulates the activity of NOS3 by phosphorylation at Thr495 (TGITRKKtFKEVANA).
  Evidence (PMID 24379783; Homo sapiens): The phosphorylation of both S617 and S635 have also been shown to promote increased eNOS-derived NO release (Michell et al., 2002). The phosphorylaiton of S617 can be induced by PKA or Akt activity, and may serve to sensitize eNOS to calmodulin binding and modulate the phosphorylation of other eNOS sites

PRKCH (Protein kinase C eta type) down-regulates the activity of NOS3 by phosphorylation at Thr495 (TGITRKKtFKEVANA).
  Evidence (PMID 24379783; Homo sapiens, vascular endothelium): The phosphorylation of both S617 and S635 have also been shown to promote increased eNOS-derived NO release (Michell et al., 2002). The phosphorylaiton of S617 can be induced by PKA or Akt activity, and may serve to sensitize eNOS to calmodulin binding and modulate the phosphorylation of other eNOS sites

PRKCI (Protein kinase C iota type) down-regulates the activity of NOS3 by phosphorylation at Thr495 (TGITRKKtFKEVANA).
  Evidence (PMID 24379783; Homo sapiens): The phosphorylation of both S617 and S635 have also been shown to promote increased eNOS-derived NO release (Michell et al., 2002). The phosphorylaiton of S617 can be induced by PKA or Akt activity, and may serve to sensitize eNOS to calmodulin binding and modulate the phosphorylation of other eNOS sites

PRKCQ (Protein kinase C theta type) down-regulates the activity of NOS3 by phosphorylation at Thr495 (TGITRKKtFKEVANA).
  Evidence (PMID 24379783; Homo sapiens, vascular endothelium): The phosphorylation of both S617 and S635 have also been shown to promote increased eNOS-derived NO release (Michell et al., 2002). The phosphorylaiton of S617 can be induced by PKA or Akt activity, and may serve to sensitize eNOS to calmodulin binding and modulate the phosphorylation of other eNOS sites

PRKCZ (Protein kinase C zeta type) down-regulates the activity of NOS3 by phosphorylation at Thr495 (TGITRKKtFKEVANA).
  Evidence (PMID 24379783; Homo sapiens): The phosphorylation of both S617 and S635 have also been shown to promote increased eNOS-derived NO release (Michell et al., 2002). The phosphorylaiton of S617 can be induced by PKA or Akt activity, and may serve to sensitize eNOS to calmodulin binding and modulate the phosphorylation of other eNOS sites

PTK2B (Protein-tyrosine kinase 2-beta) down-regulates NOS3 by phosphorylation at Tyr657 (FGLGSRAyPHFCAFA).
  Evidence (PMID 18483407; Homo sapiens, HEK-293 cell): We found that fluid shear stress induces the association of enos with the proline-rich tyrosine kinase 2 (pyk2) in endothelial cells and that the enos immunoprecipitated from enos- and pyk2-overexpressing hek293 cells was tyrosine-phosphorylated on tyr657.
  Evidence (PMID 19934023; Homo sapiens, HEK-293 cell): We found that fluid shear stress induces the association of enos with the proline-rich tyrosine kinase 2 (pyk2) in endothelial cells and that the enos immunoprecipitated from enos- and pyk2-overexpressing hek293 cells was tyrosine-phosphorylated on tyr657.